Receptor: RXFP4
Organism: Homo sapiens
Protein name: Relaxin-3 receptor 2

Ligands in cell-cell communication lists:
- RLN3 (Relaxin-3): listed by Baccin 2019 (via LIANA), CellChatDB (via LIANA), CellChatDB v2, CellPhoneDB (via LIANA), CellPhoneDB v5, CellTalkDB, Cellinker (via LIANA), ConnectomeDB2025, Guide to Pharmacology (via LIANA), HPMR (via LIANA), LIANA consensus, LRdb, NicheNet v1, NicheNet v2, OmniPath ligrecextra, Pavlicev 2017, Qiao 2014, Ramilowski 2015, connectomeDB2020, iTALK; RLN signalling; secreted signaling; KEGG: hsa04080; Signaling by Relaxin; ligand-receptor; secreted ligand; literature supported; stimulation; PMID 14522967, 15367576, 25761609, 24802387, 17606621, 15525639, 27888281, 31780677, 18582868
- INSL5 (Insulin-like peptide INSL5): listed by Baccin 2019 (via LIANA), CellChatDB (via LIANA), CellChatDB v2, CellPhoneDB (via LIANA), CellPhoneDB v5, CellTalkDB, Cellinker (via LIANA), ConnectomeDB2025, EMBRACE (via LIANA), Guide to Pharmacology (via LIANA), LIANA consensus, LRdb, NicheNet v1, NicheNet v2, OmniPath ligrecextra, Pavlicev 2017, Ramilowski 2015, connectomeDB2020, iTALK; RLN signalling; secreted signaling; KEGG: hsa04080; Signaling by Insulin-like precursor; ligand-receptor; secreted ligand; literature supported; stimulation; PMID 15465925, 15525639, 24188028, 18682868, 22257012, 25761609, 25043977, 29535183, 27243554, 27888281, 26824523, 36717591, 26661035, 31780677, 18582868
- KNG1 (Kininogen-1): listed by CellPhoneDB v5, CellTalkDB, Cellinker (via LIANA), ConnectomeDB2025, LIANA consensus, LRdb, NicheNet v1, NicheNet v2, OmniPath ligrecextra, Ramilowski 2015, connectomeDB2020, iTALK; Signaling by Kininogen; ligand-receptor; secreted ligand; literature supported; predicted; PMID 14530218
- INSL3 (Insulin-like 3): listed by CellChatDB (via LIANA), CellChatDB v2, LIANA consensus, OmniPath ligrecextra; RLN signalling; secreted signaling; KEGG: hsa04080
- RLN1 (Prorelaxin H1): listed by CellChatDB (via LIANA), CellChatDB v2, LIANA consensus, OmniPath ligrecextra; RLN signalling; secreted signaling; KEGG: hsa04080
- (-)-Morphine: listed by MetaLinksDB; metabolite binding; score 382
- 2-Arachidonyl Glycerol ether: listed by MetaLinksDB; metabolite binding; score 281; score 271
- AGT (Angiotensinogen): listed by NicheNet v1; predicted
- ANXA1 (Annexin A1): listed by NicheNet v1; predicted
- APLN (Apelin): listed by NicheNet v1; predicted
- APP (Amyloid-beta precursor protein): listed by NicheNet v1; predicted
- Acetaldehyde: listed by MetaLinksDB; metabolite binding; score 322
- Acetylcholine: listed by MetaLinksDB; metabolite activation; score 921
- Adenosine: listed by MetaLinksDB; metabolite binding; score 921
- Alfentanil: listed by MetaLinksDB; metabolite binding; score 273
- Amitriptyline: listed by MetaLinksDB; metabolite binding; score 286
- Amoxapine: listed by MetaLinksDB; metabolite binding; score 214
- Amphetamine: listed by MetaLinksDB; metabolite binding; score 275
- Anandamide: listed by MetaLinksDB; metabolite binding; score 211
- C3 (Complement C3): listed by NicheNet v1; predicted
- C5 (Complement C5): listed by NicheNet v1; predicted
- CCL19 (C-C motif chemokine 19): listed by NicheNet v1; predicted
- CCL20 (C-C motif chemokine 20): listed by NicheNet v1; predicted
- CCL21 (C-C motif chemokine 21): listed by NicheNet v1; predicted
- CCL25 (C-C motif chemokine 25): listed by NicheNet v1; predicted
- CCL27 (C-C motif chemokine 27): listed by NicheNet v1; predicted
- CCL28 (C-C motif chemokine 28): listed by NicheNet v1; predicted
- CCL5 (C-C motif chemokine 5): listed by NicheNet v1; predicted
- CORT (Cortistatin): listed by NicheNet v1; predicted
- CXCL10 (C-X-C motif chemokine 10): listed by NicheNet v1; predicted
- CXCL11 (C-X-C motif chemokine 11): listed by NicheNet v1; predicted
- CXCL12 (Stromal cell-derived factor 1): listed by NicheNet v1; predicted
- CXCL13 (C-X-C motif chemokine 13): listed by NicheNet v1; predicted
- CXCL16 (C-X-C motif chemokine 16): listed by NicheNet v1; predicted
- CXCL2 (C-X-C motif chemokine 2): listed by NicheNet v1; predicted
- CXCL3 (C-X-C motif chemokine 3): listed by NicheNet v1; predicted
- CXCL5 (C-X-C motif chemokine 5): listed by NicheNet v1; predicted
- CXCL6 (C-X-C motif chemokine 6): listed by NicheNet v1; predicted
- CXCL9 (C-X-C motif chemokine 9): listed by NicheNet v1; predicted
- Carvedilol: listed by MetaLinksDB; metabolite binding; score 274
- Chlorpromazine: listed by MetaLinksDB; metabolite binding; score 267
- Ciprofloxacin: listed by MetaLinksDB; metabolite binding; score 282
- Clenbuterol: listed by MetaLinksDB; metabolite binding; score 276
- Cyclohexylamine: listed by MetaLinksDB; metabolite binding; score 307
- D-Mannose: listed by MetaLinksDB; metabolite binding; score 322
- Desipramine: listed by MetaLinksDB; metabolite binding; score 280
- Dopamine: listed by MetaLinksDB; metabolite binding; score 925
- GAL (Galanin peptides): listed by NicheNet v1; predicted
- Glycine: listed by MetaLinksDB; metabolite binding; score 283
- HEBP1 (Heme-binding protein 1): listed by NicheNet v1; predicted
- Histamine: listed by MetaLinksDB; metabolite binding; score 935; metabolite activation
- MG(0:0/20:4(5Z,8Z,11Z,14Z)/0:0): listed by MetaLinksDB; metabolite binding; score 910
- NMS (Neuromedin-S): listed by NicheNet v1; predicted
- NMU (Neuromedin-U): listed by NicheNet v1; predicted
- NPB (Neuropeptide B): listed by NicheNet v1; predicted
- NPW (Neuropeptide W): listed by NicheNet v1; predicted
- NPY (Pro-neuropeptide Y): listed by NicheNet v1; predicted
- Norepinephrine: listed by MetaLinksDB; metabolite binding; score 922
- Nortriptyline: listed by MetaLinksDB; metabolite binding; score 286
- Oxymetazoline: listed by MetaLinksDB; metabolite binding; score 270
- PA(16:0/16:0): listed by MetaLinksDB; metabolite binding; score 322
- PDYN (Proenkephalin-B): listed by NicheNet v1; predicted
- PE(16:0/16:0): listed by MetaLinksDB; metabolite binding; score 322
- PENK (Proenkephalin-A): listed by NicheNet v1; predicted
- PF4 (Platelet factor 4): listed by NicheNet v1; predicted
- PMCH (Pro-MCH): listed by NicheNet v1; predicted
- PNOC (Prepronociceptin): listed by NicheNet v1; predicted
- POMC (Pro-opiomelanocortin): listed by NicheNet v1; predicted
- PPBP (Platelet basic protein): listed by NicheNet v1; predicted
- PPY (Pancreatic polypeptide prohormone): listed by NicheNet v1; predicted
- PYY (Peptide YY): listed by NicheNet v1; predicted
- Palmitic acid: listed by MetaLinksDB; metabolite binding; score 467; metabolite activation
- Polyoxyethylene 40 monostearate: listed by MetaLinksDB; metabolite binding; score 287
- Prazosin: listed by MetaLinksDB; metabolite binding; score 366
- Prostaglandin E1: listed by MetaLinksDB; metabolite binding; score 271
- Prostaglandin E2: listed by MetaLinksDB; metabolite binding; score 928
- Retinal: listed by MetaLinksDB; metabolite binding; score 322
- SAA1 (Serum amyloid A-1 protein): listed by NicheNet v1; predicted
- SST (Somatostatin): listed by NicheNet v1; predicted
- Serotonin: listed by MetaLinksDB; metabolite binding; score 928
- Tamsulosin: listed by MetaLinksDB; metabolite binding; score 325
- Thioproperazine: listed by MetaLinksDB; metabolite binding; score 275
- Thymidine: listed by MetaLinksDB; metabolite binding; score 205
- Trazodone: listed by MetaLinksDB; metabolite binding; score 209
- Trehalose: listed by MetaLinksDB; metabolite binding; score 322
- Valsartan: listed by MetaLinksDB; metabolite binding; score 417; metabolite activation
- beta-Ionone: listed by MetaLinksDB; metabolite binding; score 322
- gamma-Aminobutyric acid: listed by MetaLinksDB; metabolite binding; score 900